Relations of Homo sapiens FASN in PathBank, through Pathway Commons
The pairs below are inferred automatically from reactions and complexes. Any citations are for those, not for the pair itself.

FASN catalyses a step that follows the step catalysed by ACLY [PMID 1371749, 2295639, 2669958, 11756679, 12689621, 15507492 and 6 more]; FAH [PMID 4424886, 4441366, 5099217, 8329439, 10585886, 14598172 and 2 more]; MLYCD [PMID 2669958, 11756679, 15507492]; PEX11G.
FASN catalyses a step that precedes the step catalysed by ACLY [PMID 1371749, 2295639, 2669958, 7567999, 11756679, 12689621 and 8 more]; ACSL1 [PMID 1531127, 2669958, 7567999, 9759482, 9784915, 10479480 and 13 more]; ALDH6A1 [PMID 1527093, 7567999, 10947204]; CPT2 [PMID 44, 1528846, 1988962, 2669958, 3955080, 7551818 and 34 more]; HIBCH; SLC25A20.